Pathway figure: Highest confidence network constructed with differentially methylated genes by proton beam treatment on the MCF-7 cell
Paper: Proton Beams Inhibit Proliferation of Breast Cancer Cells by Altering DNA Methylation Status. Byungtak Kim, et al. J Cancer. 2016;7(3):344-352. PMC4747889, F3
Candidate Homo sapiens genes, from OCR of the figure and alias matching: ZNF8, CENPA, CBX5, ERMAP, UBE2B, RDM1, SUPT20H, GTF2H4, YBX3, GTF2B, ZW10, CASP8AP2, COMMD1, RRAS, HMGCL, SLC2A12, RPS10-NUDT3, SLC37A4, NKIRAS2, LRCH3, SUGT1, GMFB, RSU1, CEP97

Caption: The highest confidence network constructed with differentially methylated genes by proton beam treatment on the MCF-7 cell. The CpGs in which methylation level was significantly changed by proton beam treatment were analyzed through the Ingenuity pathway analysis software tool. The analysis indicated “Developmental Disorder, Hereditary Disorder, Metabolic Disease” as the network of highest confidence. Red-colored genes are hypermethylated in the proton beam treated cells, and green-colored genes indicate hypomethylation, with intensity signifying the magnitude of methylation change. Solid and dashed lines represent direct and indirect interactions, respectively, with each interaction supported by at least one literature reference.
